Organism: Bos taurus

Pathways
Cardiolipin Biosynthesis CL(18:0/18:1(9Z)/22:5(4Z,7Z,10Z,13Z,16Z)/22:5(7Z,10Z,13Z,16Z,19Z)) (SMP0078392); Cardiolipin Biosynthesis CL(18:0/18:1(9Z)/22:5(7Z,10Z,13Z,16Z,19Z)/18:0) (SMP0078393); Cardiolipin Biosynthesis CL(18:0/18:1(9Z)/22:5(7Z,10Z,13Z,16Z,19Z)/18:1(11Z)) (SMP0078394); Cardiolipin Biosynthesis CL(18:0/18:1(9Z)/22:5(7Z,10Z,13Z,16Z,19Z)/18:1(9Z)) (SMP0078395); Cardiolipin Biosynthesis CL(18:0/18:1(9Z)/22:5(7Z,10Z,13Z,16Z,19Z)/22:5(4Z,7Z,10Z,13Z,16Z)) (SMP0078396); Cardiolipin Biosynthesis CL(18:0/18:1(9Z)/22:5(7Z,10Z,13Z,16Z,19Z)/22:5(7Z,10Z,13Z,16Z,19Z)) (SMP0078397); Cardiolipin Biosynthesis CL(18:0/18:1(9Z)/22:6(4Z,7Z,10Z,13Z,16Z,19Z)/18:0) (SMP0078398); Cardiolipin Biosynthesis CL(18:0/18:1(9Z)/22:6(4Z,7Z,10Z,13Z,16Z,19Z)/18:1(11Z)) (SMP0078399); Cardiolipin Biosynthesis CL(18:0/18:1(9Z)/22:6(4Z,7Z,10Z,13Z,16Z,19Z)/18:1(9Z)) (SMP0078400); Cardiolipin Biosynthesis CL(18:0/18:1(9Z)/22:6(4Z,7Z,10Z,13Z,16Z,19Z)/22:6(4Z,7Z,10Z,13Z,16Z,19Z)) (SMP0078401); Cardiolipin Biosynthesis CL(18:0/18:2(9Z,12Z)/16:1(9Z)/16:1(9Z)) (SMP0078402); Cardiolipin Biosynthesis CL(18:0/18:2(9Z,12Z)/16:1(9Z)/18:0) (SMP0078403); Cardiolipin Biosynthesis CL(18:0/18:2(9Z,12Z)/16:1(9Z)/18:2(9Z,12Z)) (SMP0078404); Cardiolipin Biosynthesis CL(18:0/18:2(9Z,12Z)/18:0/18:2(9Z,12Z)) (SMP0078405); Cardiolipin Biosynthesis CL(18:0/18:2(9Z,12Z)/18:0/20:4(5Z,8Z,11Z,14Z)) (SMP0078406); Cardiolipin Biosynthesis CL(18:0/18:2(9Z,12Z)/18:0/22:5(4Z,7Z,10Z,13Z,16Z)) (SMP0078407); Cardiolipin Biosynthesis CL(18:0/18:2(9Z,12Z)/18:0/22:5(7Z,10Z,13Z,16Z,19Z)) (SMP0078408); Cardiolipin Biosynthesis CL(18:0/18:2(9Z,12Z)/18:0/22:6(4Z,7Z,10Z,13Z,16Z,19Z)) (SMP0078409); Cardiolipin Biosynthesis CL(18:0/18:2(9Z,12Z)/18:1(11Z)/18:0) (SMP0078410); Cardiolipin Biosynthesis CL(18:0/18:2(9Z,12Z)/18:1(11Z)/18:1(11Z)) (SMP0078411); Cardiolipin Biosynthesis CL(18:0/18:2(9Z,12Z)/18:1(11Z)/18:1(9Z)) (SMP0078412); Cardiolipin Biosynthesis CL(18:0/18:2(9Z,12Z)/18:1(11Z)/18:2(9Z,12Z)) (SMP0078413); Cardiolipin Biosynthesis CL(18:0/18:2(9Z,12Z)/18:1(9Z)/18:0) (SMP0078414); Cardiolipin Biosynthesis CL(18:0/18:2(9Z,12Z)/18:1(9Z)/18:1(11Z)) (SMP0078415); Cardiolipin Biosynthesis CL(18:0/18:2(9Z,12Z)/18:1(9Z)/18:1(9Z)) (SMP0078416); Cardiolipin Biosynthesis CL(18:0/18:2(9Z,12Z)/18:1(9Z)/18:2(9Z,12Z)) (SMP0078417); Cardiolipin Biosynthesis CL(18:0/18:2(9Z,12Z)/18:2(9Z,12Z)/16:0) (SMP0078418); Cardiolipin Biosynthesis CL(18:0/18:2(9Z,12Z)/18:2(9Z,12Z)/16:1(9Z)) (SMP0078419); Cardiolipin Biosynthesis CL(18:0/18:2(9Z,12Z)/18:2(9Z,12Z)/18:0) (SMP0078420); Cardiolipin Biosynthesis CL(18:0/18:2(9Z,12Z)/18:2(9Z,12Z)/18:1(11Z)) (SMP0078421); Cardiolipin Biosynthesis CL(18:0/18:2(9Z,12Z)/18:2(9Z,12Z)/18:1(9Z)) (SMP0078422); Cardiolipin Biosynthesis CL(18:0/18:2(9Z,12Z)/18:2(9Z,12Z)/18:2(9Z,12Z)) (SMP0078423); Cardiolipin Biosynthesis CL(18:0/18:2(9Z,12Z)/18:2(9Z,12Z)/20:4(5Z,8Z,11Z,14Z)) (SMP0078424); Cardiolipin Biosynthesis CL(18:0/18:2(9Z,12Z)/18:2(9Z,12Z)/22:5(4Z,7Z,10Z,13Z,16Z)) (SMP0078425); Cardiolipin Biosynthesis CL(18:0/18:2(9Z,12Z)/18:2(9Z,12Z)/22:5(7Z,10Z,13Z,16Z,19Z)) (SMP0078426); Cardiolipin Biosynthesis CL(18:0/18:2(9Z,12Z)/18:2(9Z,12Z)/22:6(4Z,7Z,10Z,13Z,16Z,19Z)) (SMP0078427); Cardiolipin Biosynthesis CL(18:0/18:2(9Z,12Z)/20:4(5Z,8Z,11Z,14Z)/18:0) (SMP0078428); Cardiolipin Biosynthesis CL(18:0/18:2(9Z,12Z)/20:4(5Z,8Z,11Z,14Z)/18:2(9Z,12Z)) (SMP0078429); Cardiolipin Biosynthesis CL(18:0/18:2(9Z,12Z)/20:4(5Z,8Z,11Z,14Z)/20:4(5Z,8Z,11Z,14Z)) (SMP0078430); Cardiolipin Biosynthesis CL(18:0/18:2(9Z,12Z)/22:5(4Z,7Z,10Z,13Z,16Z)/18:0) (SMP0078431); Cardiolipin Biosynthesis CL(18:0/18:2(9Z,12Z)/22:5(4Z,7Z,10Z,13Z,16Z)/18:2(9Z,12Z)) (SMP0078432); Cardiolipin Biosynthesis CL(18:0/18:2(9Z,12Z)/22:5(4Z,7Z,10Z,13Z,16Z)/22:5(4Z,7Z,10Z,13Z,16Z)) (SMP0078433); Cardiolipin Biosynthesis CL(18:0/18:2(9Z,12Z)/22:5(4Z,7Z,10Z,13Z,16Z)/22:5(7Z,10Z,13Z,16Z,19Z)) (SMP0078434); Cardiolipin Biosynthesis CL(18:0/18:2(9Z,12Z)/22:5(7Z,10Z,13Z,16Z,19Z)/18:0) (SMP0078435); Cardiolipin Biosynthesis CL(18:0/18:2(9Z,12Z)/22:5(7Z,10Z,13Z,16Z,19Z)/18:2(9Z,12Z)) (SMP0078436); Cardiolipin Biosynthesis CL(18:0/18:2(9Z,12Z)/22:5(7Z,10Z,13Z,16Z,19Z)/22:5(4Z,7Z,10Z,13Z,16Z)) (SMP0078437); Cardiolipin Biosynthesis CL(18:0/18:2(9Z,12Z)/22:5(7Z,10Z,13Z,16Z,19Z)/22:5(7Z,10Z,13Z,16Z,19Z)) (SMP0078438); Cardiolipin Biosynthesis CL(18:0/18:2(9Z,12Z)/22:6(4Z,7Z,10Z,13Z,16Z,19Z)/18:0) (SMP0078439); Cardiolipin Biosynthesis CL(18:0/18:2(9Z,12Z)/22:6(4Z,7Z,10Z,13Z,16Z,19Z)/18:2(9Z,12Z)) (SMP0078440); Cardiolipin Biosynthesis CL(18:0/18:2(9Z,12Z)/22:6(4Z,7Z,10Z,13Z,16Z,19Z)/22:6(4Z,7Z,10Z,13Z,16Z,19Z)) (SMP0078441); Cardiolipin Biosynthesis CL(18:0/20:4(5Z,8Z,11Z,14Z)/16:1(9Z)/16:1(9Z)) (SMP0078442); Cardiolipin Biosynthesis CL(18:0/20:4(5Z,8Z,11Z,14Z)/16:1(9Z)/18:0) (SMP0078443); Cardiolipin Biosynthesis CL(18:0/20:4(5Z,8Z,11Z,14Z)/16:1(9Z)/20:4(5Z,8Z,11Z,14Z)) (SMP0078444); Cardiolipin Biosynthesis CL(18:0/20:4(5Z,8Z,11Z,14Z)/18:0/20:4(5Z,8Z,11Z,14Z)) (SMP0078445); Cardiolipin Biosynthesis CL(18:0/20:4(5Z,8Z,11Z,14Z)/18:0/22:5(4Z,7Z,10Z,13Z,16Z)) (SMP0078446); Cardiolipin Biosynthesis CL(18:0/20:4(5Z,8Z,11Z,14Z)/18:0/22:5(7Z,10Z,13Z,16Z,19Z)) (SMP0078447); Cardiolipin Biosynthesis CL(18:0/20:4(5Z,8Z,11Z,14Z)/18:0/22:6(4Z,7Z,10Z,13Z,16Z,19Z)) (SMP0078448); Cardiolipin Biosynthesis CL(18:0/20:4(5Z,8Z,11Z,14Z)/18:1(11Z)/18:0) (SMP0078449); Cardiolipin Biosynthesis CL(18:0/20:4(5Z,8Z,11Z,14Z)/18:1(11Z)/18:1(11Z)) (SMP0078450); Cardiolipin Biosynthesis CL(18:0/20:4(5Z,8Z,11Z,14Z)/18:1(11Z)/18:1(9Z)) (SMP0078451); Cardiolipin Biosynthesis CL(18:0/20:4(5Z,8Z,11Z,14Z)/18:1(11Z)/20:4(5Z,8Z,11Z,14Z)) (SMP0078452); Cardiolipin Biosynthesis CL(18:0/20:4(5Z,8Z,11Z,14Z)/18:1(9Z)/18:0) (SMP0078453); Cardiolipin Biosynthesis CL(18:0/20:4(5Z,8Z,11Z,14Z)/18:1(9Z)/18:1(11Z)) (SMP0078454); Cardiolipin Biosynthesis CL(18:0/20:4(5Z,8Z,11Z,14Z)/18:1(9Z)/18:1(9Z)) (SMP0078455); Cardiolipin Biosynthesis CL(18:0/20:4(5Z,8Z,11Z,14Z)/18:1(9Z)/20:4(5Z,8Z,11Z,14Z)) (SMP0078456); Cardiolipin Biosynthesis CL(18:0/20:4(5Z,8Z,11Z,14Z)/18:2(9Z,12Z)/18:0) (SMP0078457); Cardiolipin Biosynthesis CL(18:0/20:4(5Z,8Z,11Z,14Z)/18:2(9Z,12Z)/18:2(9Z,12Z)) (SMP0078458); Cardiolipin Biosynthesis CL(18:0/20:4(5Z,8Z,11Z,14Z)/18:2(9Z,12Z)/20:4(5Z,8Z,11Z,14Z)) (SMP0078459); Cardiolipin Biosynthesis CL(18:0/20:4(5Z,8Z,11Z,14Z)/20:4(5Z,8Z,11Z,14Z)/16:0) (SMP0078460); Cardiolipin Biosynthesis CL(18:0/20:4(5Z,8Z,11Z,14Z)/20:4(5Z,8Z,11Z,14Z)/16:1(9Z)) (SMP0078461); Cardiolipin Biosynthesis CL(18:0/20:4(5Z,8Z,11Z,14Z)/20:4(5Z,8Z,11Z,14Z)/18:0) (SMP0078462); Cardiolipin Biosynthesis CL(18:0/20:4(5Z,8Z,11Z,14Z)/20:4(5Z,8Z,11Z,14Z)/18:1(11Z)) (SMP0078463); Cardiolipin Biosynthesis CL(18:0/20:4(5Z,8Z,11Z,14Z)/20:4(5Z,8Z,11Z,14Z)/18:1(9Z)) (SMP0078464); Cardiolipin Biosynthesis CL(18:0/20:4(5Z,8Z,11Z,14Z)/20:4(5Z,8Z,11Z,14Z)/18:2(9Z,12Z)) (SMP0078465); Cardiolipin Biosynthesis CL(18:0/20:4(5Z,8Z,11Z,14Z)/20:4(5Z,8Z,11Z,14Z)/20:4(5Z,8Z,11Z,14Z)) (SMP0078466); Cardiolipin Biosynthesis CL(18:0/20:4(5Z,8Z,11Z,14Z)/20:4(5Z,8Z,11Z,14Z)/22:5(4Z,7Z,10Z,13Z,16Z)) (SMP0078467); Cardiolipin Biosynthesis CL(18:0/20:4(5Z,8Z,11Z,14Z)/20:4(5Z,8Z,11Z,14Z)/22:5(7Z,10Z,13Z,16Z,19Z)) (SMP0078468); Cardiolipin Biosynthesis CL(18:0/20:4(5Z,8Z,11Z,14Z)/20:4(5Z,8Z,11Z,14Z)/22:6(4Z,7Z,10Z,13Z,16Z,19Z)) (SMP0078469); Cardiolipin Biosynthesis CL(18:0/20:4(5Z,8Z,11Z,14Z)/22:5(4Z,7Z,10Z,13Z,16Z)/18:0) (SMP0078470); Cardiolipin Biosynthesis CL(18:0/20:4(5Z,8Z,11Z,14Z)/22:5(4Z,7Z,10Z,13Z,16Z)/20:4(5Z,8Z,11Z,14Z)) (SMP0078471); Cardiolipin Biosynthesis CL(18:0/20:4(5Z,8Z,11Z,14Z)/22:5(4Z,7Z,10Z,13Z,16Z)/22:5(4Z,7Z,10Z,13Z,16Z)) (SMP0078472); Cardiolipin Biosynthesis CL(18:0/20:4(5Z,8Z,11Z,14Z)/22:5(4Z,7Z,10Z,13Z,16Z)/22:5(7Z,10Z,13Z,16Z,19Z)) (SMP0078473); Cardiolipin Biosynthesis CL(18:0/20:4(5Z,8Z,11Z,14Z)/22:5(7Z,10Z,13Z,16Z,19Z)/18:0) (SMP0078474); Cardiolipin Biosynthesis CL(18:0/20:4(5Z,8Z,11Z,14Z)/22:5(7Z,10Z,13Z,16Z,19Z)/20:4(5Z,8Z,11Z,14Z)) (SMP0078475); Cardiolipin Biosynthesis CL(18:0/20:4(5Z,8Z,11Z,14Z)/22:5(7Z,10Z,13Z,16Z,19Z)/22:5(4Z,7Z,10Z,13Z,16Z)) (SMP0078476); Cardiolipin Biosynthesis CL(18:0/20:4(5Z,8Z,11Z,14Z)/22:5(7Z,10Z,13Z,16Z,19Z)/22:5(7Z,10Z,13Z,16Z,19Z)) (SMP0078477); Cardiolipin Biosynthesis CL(18:0/20:4(5Z,8Z,11Z,14Z)/22:6(4Z,7Z,10Z,13Z,16Z,19Z)/18:0) (SMP0078478); Cardiolipin Biosynthesis CL(18:0/20:4(5Z,8Z,11Z,14Z)/22:6(4Z,7Z,10Z,13Z,16Z,19Z)/20:4(5Z,8Z,11Z,14Z)) (SMP0078479); Cardiolipin Biosynthesis CL(18:0/20:4(5Z,8Z,11Z,14Z)/22:6(4Z,7Z,10Z,13Z,16Z,19Z)/22:6(4Z,7Z,10Z,13Z,16Z,19Z)) (SMP0078480); Cardiolipin Biosynthesis CL(18:0/22:5(4Z,7Z,10Z,13Z,16Z)/16:1(9Z)/16:1(9Z)) (SMP0078481); Cardiolipin Biosynthesis CL(18:0/22:5(4Z,7Z,10Z,13Z,16Z)/16:1(9Z)/18:0) (SMP0078482); Cardiolipin Biosynthesis CL(18:0/22:5(4Z,7Z,10Z,13Z,16Z)/16:1(9Z)/22:5(4Z,7Z,10Z,13Z,16Z)) (SMP0078483); Cardiolipin Biosynthesis CL(18:0/22:5(4Z,7Z,10Z,13Z,16Z)/16:1(9Z)/22:5(7Z,10Z,13Z,16Z,19Z)) (SMP0078484); Cardiolipin Biosynthesis CL(18:0/22:5(4Z,7Z,10Z,13Z,16Z)/18:0/22:5(4Z,7Z,10Z,13Z,16Z)) (SMP0078485); Cardiolipin Biosynthesis CL(18:0/22:5(4Z,7Z,10Z,13Z,16Z)/18:0/22:5(7Z,10Z,13Z,16Z,19Z)) (SMP0078486); Cardiolipin Biosynthesis CL(18:0/22:5(4Z,7Z,10Z,13Z,16Z)/18:0/22:6(4Z,7Z,10Z,13Z,16Z,19Z)) (SMP0078487); Cardiolipin Biosynthesis CL(18:0/22:5(4Z,7Z,10Z,13Z,16Z)/18:1(11Z)/18:0) (SMP0078488); Cardiolipin Biosynthesis CL(18:0/22:5(4Z,7Z,10Z,13Z,16Z)/18:1(11Z)/18:1(11Z)) (SMP0078489); Cardiolipin Biosynthesis CL(18:0/22:5(4Z,7Z,10Z,13Z,16Z)/18:1(11Z)/18:1(9Z)) (SMP0078490); Cardiolipin Biosynthesis CL(18:0/22:5(4Z,7Z,10Z,13Z,16Z)/18:1(11Z)/22:5(4Z,7Z,10Z,13Z,16Z)) (SMP0078491); Cardiolipin Biosynthesis CL(18:0/22:5(4Z,7Z,10Z,13Z,16Z)/18:1(11Z)/22:5(7Z,10Z,13Z,16Z,19Z)) (SMP0078492); Cardiolipin Biosynthesis CL(18:0/22:5(4Z,7Z,10Z,13Z,16Z)/18:1(9Z)/18:0) (SMP0078493); Cardiolipin Biosynthesis CL(18:0/22:5(4Z,7Z,10Z,13Z,16Z)/18:1(9Z)/18:1(11Z)) (SMP0078494); Cardiolipin Biosynthesis CL(18:0/22:5(4Z,7Z,10Z,13Z,16Z)/18:1(9Z)/18:1(9Z)) (SMP0078495); Cardiolipin Biosynthesis CL(18:0/22:5(4Z,7Z,10Z,13Z,16Z)/18:1(9Z)/22:5(4Z,7Z,10Z,13Z,16Z)) (SMP0078496); Cardiolipin Biosynthesis CL(18:0/22:5(4Z,7Z,10Z,13Z,16Z)/18:1(9Z)/22:5(7Z,10Z,13Z,16Z,19Z)) (SMP0078497); Cardiolipin Biosynthesis CL(18:0/22:5(4Z,7Z,10Z,13Z,16Z)/18:2(9Z,12Z)/18:0) (SMP0078498); Cardiolipin Biosynthesis CL(18:0/22:5(4Z,7Z,10Z,13Z,16Z)/18:2(9Z,12Z)/18:2(9Z,12Z)) (SMP0078499); Cardiolipin Biosynthesis CL(18:0/22:5(4Z,7Z,10Z,13Z,16Z)/18:2(9Z,12Z)/22:5(4Z,7Z,10Z,13Z,16Z)) (SMP0078500); Cardiolipin Biosynthesis CL(18:0/22:5(4Z,7Z,10Z,13Z,16Z)/18:2(9Z,12Z)/22:5(7Z,10Z,13Z,16Z,19Z)) (SMP0078501); Cardiolipin Biosynthesis CL(18:0/22:5(4Z,7Z,10Z,13Z,16Z)/20:4(5Z,8Z,11Z,14Z)/18:0) (SMP0078502); Cardiolipin Biosynthesis CL(18:0/22:5(4Z,7Z,10Z,13Z,16Z)/20:4(5Z,8Z,11Z,14Z)/20:4(5Z,8Z,11Z,14Z)) (SMP0078503); Cardiolipin Biosynthesis CL(18:0/22:5(4Z,7Z,10Z,13Z,16Z)/20:4(5Z,8Z,11Z,14Z)/22:5(4Z,7Z,10Z,13Z,16Z)) (SMP0078504); Cardiolipin Biosynthesis CL(18:0/22:5(4Z,7Z,10Z,13Z,16Z)/20:4(5Z,8Z,11Z,14Z)/22:5(7Z,10Z,13Z,16Z,19Z)) (SMP0078505); Cardiolipin Biosynthesis CL(18:0/22:5(4Z,7Z,10Z,13Z,16Z)/22:5(4Z,7Z,10Z,13Z,16Z)/16:0) (SMP0078506); Cardiolipin Biosynthesis CL(18:0/22:5(4Z,7Z,10Z,13Z,16Z)/22:5(4Z,7Z,10Z,13Z,16Z)/16:1(9Z)) (SMP0078507); Cardiolipin Biosynthesis CL(18:0/22:5(4Z,7Z,10Z,13Z,16Z)/22:5(4Z,7Z,10Z,13Z,16Z)/18:0) (SMP0078508); Cardiolipin Biosynthesis CL(18:0/22:5(4Z,7Z,10Z,13Z,16Z)/22:5(4Z,7Z,10Z,13Z,16Z)/18:1(11Z)) (SMP0078509); Cardiolipin Biosynthesis CL(18:0/22:5(4Z,7Z,10Z,13Z,16Z)/22:5(4Z,7Z,10Z,13Z,16Z)/18:1(9Z)) (SMP0078510); Cardiolipin Biosynthesis CL(18:0/22:5(4Z,7Z,10Z,13Z,16Z)/22:5(4Z,7Z,10Z,13Z,16Z)/18:2(9Z,12Z)) (SMP0078511); Cardiolipin Biosynthesis CL(18:0/22:5(4Z,7Z,10Z,13Z,16Z)/22:5(4Z,7Z,10Z,13Z,16Z)/20:4(5Z,8Z,11Z,14Z)) (SMP0078512); Cardiolipin Biosynthesis CL(18:0/22:5(4Z,7Z,10Z,13Z,16Z)/22:5(4Z,7Z,10Z,13Z,16Z)/22:5(4Z,7Z,10Z,13Z,16Z)) (SMP0078513); Cardiolipin Biosynthesis CL(18:0/22:5(4Z,7Z,10Z,13Z,16Z)/22:5(4Z,7Z,10Z,13Z,16Z)/22:5(7Z,10Z,13Z,16Z,19Z)) (SMP0078514); Cardiolipin Biosynthesis CL(18:0/22:5(4Z,7Z,10Z,13Z,16Z)/22:5(4Z,7Z,10Z,13Z,16Z)/22:6(4Z,7Z,10Z,13Z,16Z,19Z)) (SMP0078515); Cardiolipin Biosynthesis CL(18:0/22:5(4Z,7Z,10Z,13Z,16Z)/22:5(7Z,10Z,13Z,16Z,19Z)/16:0) (SMP0078516); Cardiolipin Biosynthesis CL(18:0/22:5(4Z,7Z,10Z,13Z,16Z)/22:5(7Z,10Z,13Z,16Z,19Z)/16:1(9Z)) (SMP0078517); Cardiolipin Biosynthesis CL(18:0/22:5(4Z,7Z,10Z,13Z,16Z)/22:5(7Z,10Z,13Z,16Z,19Z)/18:0) (SMP0078518); Cardiolipin Biosynthesis CL(18:0/22:5(4Z,7Z,10Z,13Z,16Z)/22:5(7Z,10Z,13Z,16Z,19Z)/18:1(11Z)) (SMP0078519); Cardiolipin Biosynthesis CL(18:0/22:5(4Z,7Z,10Z,13Z,16Z)/22:5(7Z,10Z,13Z,16Z,19Z)/18:1(9Z)) (SMP0078520); Cardiolipin Biosynthesis CL(18:0/22:5(4Z,7Z,10Z,13Z,16Z)/22:5(7Z,10Z,13Z,16Z,19Z)/18:2(9Z,12Z)) (SMP0078521); Cardiolipin Biosynthesis CL(18:0/22:5(4Z,7Z,10Z,13Z,16Z)/22:5(7Z,10Z,13Z,16Z,19Z)/20:4(5Z,8Z,11Z,14Z)) (SMP0078522); Cardiolipin Biosynthesis CL(18:0/22:5(4Z,7Z,10Z,13Z,16Z)/22:5(7Z,10Z,13Z,16Z,19Z)/22:5(4Z,7Z,10Z,13Z,16Z)) (SMP0078523); Cardiolipin Biosynthesis CL(18:0/22:5(4Z,7Z,10Z,13Z,16Z)/22:5(7Z,10Z,13Z,16Z,19Z)/22:5(7Z,10Z,13Z,16Z,19Z)) (SMP0078524); Cardiolipin Biosynthesis CL(18:0/22:5(4Z,7Z,10Z,13Z,16Z)/22:5(7Z,10Z,13Z,16Z,19Z)/22:6(4Z,7Z,10Z,13Z,16Z,19Z)) (SMP0078525); Cardiolipin Biosynthesis CL(18:0/22:5(4Z,7Z,10Z,13Z,16Z)/22:6(4Z,7Z,10Z,13Z,16Z,19Z)/18:0) (SMP0078526); Cardiolipin Biosynthesis CL(18:0/22:5(4Z,7Z,10Z,13Z,16Z)/22:6(4Z,7Z,10Z,13Z,16Z,19Z)/22:5(4Z,7Z,10Z,13Z,16Z)) (SMP0078527); Cardiolipin Biosynthesis CL(18:0/22:5(4Z,7Z,10Z,13Z,16Z)/22:6(4Z,7Z,10Z,13Z,16Z,19Z)/22:5(7Z,10Z,13Z,16Z,19Z)) (SMP0078528); Cardiolipin Biosynthesis CL(18:0/22:5(4Z,7Z,10Z,13Z,16Z)/22:6(4Z,7Z,10Z,13Z,16Z,19Z)/22:6(4Z,7Z,10Z,13Z,16Z,19Z)) (SMP0078529); Cardiolipin Biosynthesis CL(18:0/22:5(7Z,10Z,13Z,16Z,19Z)/16:1(9Z)/16:1(9Z)) (SMP0078530); Cardiolipin Biosynthesis CL(18:0/22:5(7Z,10Z,13Z,16Z,19Z)/16:1(9Z)/18:0) (SMP0078531); Cardiolipin Biosynthesis CL(18:0/22:5(7Z,10Z,13Z,16Z,19Z)/16:1(9Z)/22:5(4Z,7Z,10Z,13Z,16Z)) (SMP0078532); Cardiolipin Biosynthesis CL(18:0/22:5(7Z,10Z,13Z,16Z,19Z)/16:1(9Z)/22:5(7Z,10Z,13Z,16Z,19Z)) (SMP0078533); Cardiolipin Biosynthesis CL(18:0/22:5(7Z,10Z,13Z,16Z,19Z)/18:0/22:5(7Z,10Z,13Z,16Z,19Z)) (SMP0078534); Cardiolipin Biosynthesis CL(18:0/22:5(7Z,10Z,13Z,16Z,19Z)/18:0/22:6(4Z,7Z,10Z,13Z,16Z,19Z)) (SMP0078535); Cardiolipin Biosynthesis CL(18:0/22:5(7Z,10Z,13Z,16Z,19Z)/18:1(11Z)/18:0) (SMP0078536); Cardiolipin Biosynthesis CL(18:0/22:5(7Z,10Z,13Z,16Z,19Z)/18:1(11Z)/18:1(11Z)) (SMP0078537); Cardiolipin Biosynthesis CL(18:0/22:5(7Z,10Z,13Z,16Z,19Z)/18:1(11Z)/18:1(9Z)) (SMP0078538); Cardiolipin Biosynthesis CL(18:0/22:5(7Z,10Z,13Z,16Z,19Z)/18:1(11Z)/22:5(4Z,7Z,10Z,13Z,16Z)) (SMP0078539); Cardiolipin Biosynthesis CL(18:0/22:5(7Z,10Z,13Z,16Z,19Z)/18:1(11Z)/22:5(7Z,10Z,13Z,16Z,19Z)) (SMP0078540); Cardiolipin Biosynthesis CL(18:0/22:5(7Z,10Z,13Z,16Z,19Z)/18:1(9Z)/18:0) (SMP0078541); Cardiolipin Biosynthesis CL(18:0/22:5(7Z,10Z,13Z,16Z,19Z)/18:1(9Z)/18:1(11Z)) (SMP0078542); Cardiolipin Biosynthesis CL(18:0/22:5(7Z,10Z,13Z,16Z,19Z)/18:1(9Z)/18:1(9Z)) (SMP0078543); Cardiolipin Biosynthesis CL(18:0/22:5(7Z,10Z,13Z,16Z,19Z)/18:1(9Z)/22:5(4Z,7Z,10Z,13Z,16Z)) (SMP0078544); Cardiolipin Biosynthesis CL(18:0/22:5(7Z,10Z,13Z,16Z,19Z)/18:1(9Z)/22:5(7Z,10Z,13Z,16Z,19Z)) (SMP0078545); Cardiolipin Biosynthesis CL(18:0/22:5(7Z,10Z,13Z,16Z,19Z)/18:2(9Z,12Z)/18:0) (SMP0078546); Cardiolipin Biosynthesis CL(18:0/22:5(7Z,10Z,13Z,16Z,19Z)/18:2(9Z,12Z)/18:2(9Z,12Z)) (SMP0078547); Cardiolipin Biosynthesis CL(18:0/22:5(7Z,10Z,13Z,16Z,19Z)/18:2(9Z,12Z)/22:5(4Z,7Z,10Z,13Z,16Z)) (SMP0078548); Cardiolipin Biosynthesis CL(18:0/22:5(7Z,10Z,13Z,16Z,19Z)/18:2(9Z,12Z)/22:5(7Z,10Z,13Z,16Z,19Z)) (SMP0078549); Cardiolipin Biosynthesis CL(18:0/22:5(7Z,10Z,13Z,16Z,19Z)/20:4(5Z,8Z,11Z,14Z)/18:0) (SMP0078550); Cardiolipin Biosynthesis CL(18:0/22:5(7Z,10Z,13Z,16Z,19Z)/20:4(5Z,8Z,11Z,14Z)/20:4(5Z,8Z,11Z,14Z)) (SMP0078551); Cardiolipin Biosynthesis CL(18:0/22:5(7Z,10Z,13Z,16Z,19Z)/20:4(5Z,8Z,11Z,14Z)/22:5(4Z,7Z,10Z,13Z,16Z)) (SMP0078552); Cardiolipin Biosynthesis CL(18:0/22:5(7Z,10Z,13Z,16Z,19Z)/20:4(5Z,8Z,11Z,14Z)/22:5(7Z,10Z,13Z,16Z,19Z)) (SMP0078553); Cardiolipin Biosynthesis CL(18:0/22:5(7Z,10Z,13Z,16Z,19Z)/22:5(4Z,7Z,10Z,13Z,16Z)/16:0) (SMP0078554); Cardiolipin Biosynthesis CL(18:0/22:5(7Z,10Z,13Z,16Z,19Z)/22:5(4Z,7Z,10Z,13Z,16Z)/16:1(9Z)) (SMP0078555); Cardiolipin Biosynthesis CL(18:0/22:5(7Z,10Z,13Z,16Z,19Z)/22:5(4Z,7Z,10Z,13Z,16Z)/18:0) (SMP0078556); Cardiolipin Biosynthesis CL(18:0/22:5(7Z,10Z,13Z,16Z,19Z)/22:5(4Z,7Z,10Z,13Z,16Z)/18:1(11Z)) (SMP0078557); Cardiolipin Biosynthesis CL(18:0/22:5(7Z,10Z,13Z,16Z,19Z)/22:5(4Z,7Z,10Z,13Z,16Z)/18:1(9Z)) (SMP0078558); Cardiolipin Biosynthesis CL(18:0/22:5(7Z,10Z,13Z,16Z,19Z)/22:5(4Z,7Z,10Z,13Z,16Z)/18:2(9Z,12Z)) (SMP0078559); Cardiolipin Biosynthesis CL(18:0/22:5(7Z,10Z,13Z,16Z,19Z)/22:5(4Z,7Z,10Z,13Z,16Z)/20:4(5Z,8Z,11Z,14Z)) (SMP0078560); Cardiolipin Biosynthesis CL(18:0/22:5(7Z,10Z,13Z,16Z,19Z)/22:5(4Z,7Z,10Z,13Z,16Z)/22:5(4Z,7Z,10Z,13Z,16Z)) (SMP0078561); Cardiolipin Biosynthesis CL(18:0/22:5(7Z,10Z,13Z,16Z,19Z)/22:5(4Z,7Z,10Z,13Z,16Z)/22:5(7Z,10Z,13Z,16Z,19Z)) (SMP0078562); Cardiolipin Biosynthesis CL(18:0/22:5(7Z,10Z,13Z,16Z,19Z)/22:5(4Z,7Z,10Z,13Z,16Z)/22:6(4Z,7Z,10Z,13Z,16Z,19Z)) (SMP0078563); Cardiolipin Biosynthesis CL(18:0/22:5(7Z,10Z,13Z,16Z,19Z)/22:5(7Z,10Z,13Z,16Z,19Z)/16:0) (SMP0078564); Cardiolipin Biosynthesis CL(18:0/22:5(7Z,10Z,13Z,16Z,19Z)/22:5(7Z,10Z,13Z,16Z,19Z)/16:1(9Z)) (SMP0078565); Cardiolipin Biosynthesis CL(18:0/22:5(7Z,10Z,13Z,16Z,19Z)/22:5(7Z,10Z,13Z,16Z,19Z)/18:0) (SMP0078566); Cardiolipin Biosynthesis CL(18:0/22:5(7Z,10Z,13Z,16Z,19Z)/22:5(7Z,10Z,13Z,16Z,19Z)/18:1(11Z)) (SMP0078567); Cardiolipin Biosynthesis CL(18:0/22:5(7Z,10Z,13Z,16Z,19Z)/22:5(7Z,10Z,13Z,16Z,19Z)/18:1(9Z)) (SMP0078568); Cardiolipin Biosynthesis CL(18:0/22:5(7Z,10Z,13Z,16Z,19Z)/22:5(7Z,10Z,13Z,16Z,19Z)/18:2(9Z,12Z)) (SMP0078569); Cardiolipin Biosynthesis CL(18:0/22:5(7Z,10Z,13Z,16Z,19Z)/22:5(7Z,10Z,13Z,16Z,19Z)/20:4(5Z,8Z,11Z,14Z)) (SMP0078570); Cardiolipin Biosynthesis CL(18:0/22:5(7Z,10Z,13Z,16Z,19Z)/22:5(7Z,10Z,13Z,16Z,19Z)/22:5(4Z,7Z,10Z,13Z,16Z)) (SMP0078571); Cardiolipin Biosynthesis CL(18:0/22:5(7Z,10Z,13Z,16Z,19Z)/22:5(7Z,10Z,13Z,16Z,19Z)/22:5(7Z,10Z,13Z,16Z,19Z)) (SMP0078572); Cardiolipin Biosynthesis CL(18:0/22:5(7Z,10Z,13Z,16Z,19Z)/22:5(7Z,10Z,13Z,16Z,19Z)/22:6(4Z,7Z,10Z,13Z,16Z,19Z)) (SMP0078573); Cardiolipin Biosynthesis CL(18:0/22:5(7Z,10Z,13Z,16Z,19Z)/22:6(4Z,7Z,10Z,13Z,16Z,19Z)/18:0) (SMP0078574); Cardiolipin Biosynthesis CL(18:0/22:5(7Z,10Z,13Z,16Z,19Z)/22:6(4Z,7Z,10Z,13Z,16Z,19Z)/22:5(4Z,7Z,10Z,13Z,16Z)) (SMP0078575); Cardiolipin Biosynthesis CL(18:0/22:5(7Z,10Z,13Z,16Z,19Z)/22:6(4Z,7Z,10Z,13Z,16Z,19Z)/22:5(7Z,10Z,13Z,16Z,19Z)) (SMP0078576); Cardiolipin Biosynthesis CL(18:0/22:5(7Z,10Z,13Z,16Z,19Z)/22:6(4Z,7Z,10Z,13Z,16Z,19Z)/22:6(4Z,7Z,10Z,13Z,16Z,19Z)) (SMP0078577); Cardiolipin Biosynthesis CL(18:0/22:6(4Z,7Z,10Z,13Z,16Z,19Z)/16:1(9Z)/16:1(9Z)) (SMP0078578); Cardiolipin Biosynthesis CL(18:0/22:6(4Z,7Z,10Z,13Z,16Z,19Z)/16:1(9Z)/18:0) (SMP0078579); Cardiolipin Biosynthesis CL(18:0/22:6(4Z,7Z,10Z,13Z,16Z,19Z)/16:1(9Z)/22:6(4Z,7Z,10Z,13Z,16Z,19Z)) (SMP0078580); Cardiolipin Biosynthesis CL(18:0/22:6(4Z,7Z,10Z,13Z,16Z,19Z)/18:0/22:6(4Z,7Z,10Z,13Z,16Z,19Z)) (SMP0078581); Cardiolipin Biosynthesis CL(18:0/22:6(4Z,7Z,10Z,13Z,16Z,19Z)/18:1(11Z)/18:0) (SMP0078582); Cardiolipin Biosynthesis CL(18:0/22:6(4Z,7Z,10Z,13Z,16Z,19Z)/18:1(11Z)/18:1(11Z)) (SMP0078583); Cardiolipin Biosynthesis CL(18:0/22:6(4Z,7Z,10Z,13Z,16Z,19Z)/18:1(11Z)/18:1(9Z)) (SMP0078584); Cardiolipin Biosynthesis CL(18:0/22:6(4Z,7Z,10Z,13Z,16Z,19Z)/18:1(11Z)/22:6(4Z,7Z,10Z,13Z,16Z,19Z)) (SMP0078585); Cardiolipin Biosynthesis CL(18:0/22:6(4Z,7Z,10Z,13Z,16Z,19Z)/18:1(9Z)/18:0) (SMP0078586); Cardiolipin Biosynthesis CL(18:0/22:6(4Z,7Z,10Z,13Z,16Z,19Z)/18:1(9Z)/18:1(11Z)) (SMP0078587); Cardiolipin Biosynthesis CL(18:0/22:6(4Z,7Z,10Z,13Z,16Z,19Z)/18:1(9Z)/18:1(9Z)) (SMP0078588); Cardiolipin Biosynthesis CL(18:0/22:6(4Z,7Z,10Z,13Z,16Z,19Z)/18:1(9Z)/22:6(4Z,7Z,10Z,13Z,16Z,19Z)) (SMP0078589); Cardiolipin Biosynthesis CL(18:0/22:6(4Z,7Z,10Z,13Z,16Z,19Z)/18:2(9Z,12Z)/18:0) (SMP0078590); Cardiolipin Biosynthesis CL(18:0/22:6(4Z,7Z,10Z,13Z,16Z,19Z)/18:2(9Z,12Z)/18:2(9Z,12Z)) (SMP0078591)

Protein: Phosphatidate cytidylyltransferase 2 (gene CDS2, UniProt A0JNC1, BMDBP00079) (part 6 of 16)